# Lcn5, lipocalin 5 (Rattus norvegicus)

Lipid-related gene in the LIPID MAPS Proteome Database (LMP012608). Gene ID 29552. UniProt P06911.

Synonyms: Erabp;
Alternate names: epididymal-specific lipocalin-5; ESP-I; E-RABP; epididymal secretory protein I; epididymal retinoic acid-binding protein; androgen-dependent epididymal 18.5 kDa protein;
Map Location: 3p13
Summary: has a low galactosyltransferase modifying activity in vitro; however, this activity is predicted to be too low for physiological significance [RGD, Feb 2006]
Function: Associates with spermatozoa in the epididymal fluid but does not bind tightly to them. Binds both all-trans and 9-cis retinoic acid. May act as a retinoid carrier protein which is required for epididymal function and/or sperm maturation.
Ptm: The N-terminus of form C is probably blocked.
Ptm: There are two similar, immunologically cross-reacting forms of this protein, designated B and C, which probably result from different processing of the amino end.
Similarity: Belongs to the calycin superfamily. Lipocalin family
Subcellular Location: Secreted. Note=Synthesized in the proximal part of the epididymis and secreted into the epididymal fluid.
Tissue Specificity: Synthesized exclusively in the proximal part (caput epididymidis) of the epididymis. It makes up a substantial part of the total protein in the epididymal luminal fluid and binds to the sperm membrane.
GO function: transporter activity (IEA)
GO process: lipid metabolic process (IEA)
GO component: extracellular region (TAS)
Domains: Calycin; Calycin-like; Lipocalin family conserved site; Lipocalin/cytosolic fatty-acid binding domain; Prostaglandin D synthase